Amino acid fermentation and BCCA formation
Fermentation-driven interactions of gut microbes with their environment. Alex Berretta, et al. Essays Biochem. 2026 Apr;69(6). PMC13085832, F4

(A) Amino acids fermentation to SCCA based on Stickland reactions; (B) Example of a chain elongation pathway to produce carboxylic acid. The pathway depicted is a reverse beta oxidation pathway, with the R group representing an aliphatic chain. This pathway can lead to the formation of caproate and valerate if the initial metabolite is butyryl-CoA or propionyl-CoA, respectively [47,48]. The figure was prepared with Biorender (license FX29J55QTX)
